Pathway figure: Ethnomedicinal uses of Indian spices used for cancer treatment: A treatise on structure-activity relationship and signaling pathways
Paper: Ethnomedicinal uses of Indian spices used for cancer treatment: A treatise on structure-activity relationship and signaling pathways. Neetu Singh, et al. Curr Res Food Sci. 2022;5:1845-1872. PMC9579211, F5
Automatic matches of the figure's words to Mus musculus gene names (unchecked): ap, Apk, Egf, Grb2, ras

Caption: Overview of MAPK signaling pathway.
